Possible Homo sapiens genes, matched automatically to the figure's text: SOD1, AR, GPX7, GPX1, GPX6, SOD3, GPX5, GPX2, SDHB, GPX8, GPX3, SOD2, GPX4

Caption: Mitochondria are the main source of free radicals in neurodegenerative diseases, which is particularly true in the Alzheimer brain. The tripeptide GSH is formed in the cytosol from cysteine, glutamate, and glycine as substrates (glutamate reacts with cysteine in the presence of γ-glutamylcysteine ligase to produce γ-glutamylcysteine, which in turn reacts in a second step catalyzed by the enzyme GSH synthetase with glycine, to produce GSH). From the cytosol, GSH is distributed to the nucleus, endoplasmic reticulum (ER), and mitochondria. GSH is a key, abundant antioxidant system to control free radical overproduction in the central nervous system. As long as GSH can be replenished, a reducing intracellular environment prevails, depending on the amount of substrates for its synthesis and the proper functioning of the antiporter system, Xc−1. In T2D, the polyol pathway consumes NADPH to transform glucose into sorbitol, affecting the GSH system. Conversely, the two important substrates for GSH replenishment, cysteine and glycine, are reportedly diminished in T2D. SOD: superoxide dismutase; GR: glutathione reductase; GPx: glutathione peroxidase; GSH: γ-l-glutamyl-l-cysteinyl-glycine; GSSG: oxidized glutathione; NADPH: reduced form of NADP+ nicotinamide adenine dinucleotide phosphate; AR: aldose reductase; SDH: sorbitol dehydrogenase.
Paper: Diabetes and Alzheimer Disease, Two Overlapping Pathologies with the Same Background: Oxidative Stress. Sergio Rosales-Corral, et al. Oxid Med Cell Longev. 2015;2015:985845. PMC4357132, F2
Pathway figure: Mitochondria are the main source of free radicals in neurodegenerative diseases, which is particularly true in the Alzheimer brain
